Relations of Homo sapiens MMP10 in Comparative Toxicogenomics Database, through Pathway Commons
Gene-to-gene relations here were derived automatically, often by joining two papers through a shared chemical. They need not mean that one gene acts on the other.

MMP10 has its expression controlled by AKT1; FN1.
MMP10 has its state changed by CYP2C19 [PMID 30204913, 30500380]; CYP3A4 [PMID 30204913, 30500380]; MPO [PMID 26262998, 30204913]; SMOX [PMID 23707493, 30204913].
MMP10 is affected by 17alpha-ethynylestradiol [PMID 18936297, 20170705, 26865667]; 17beta-estradiol [PMID 20106945, 20226447, 20660070]; 2,3,7,8-tetrachlorodibenzodioxine [PMID 23152189, 24576722, 34747641]; 3,4-dichloroaniline [PMID 24172598]; 6alpha-methylprednisolone [PMID 19192274]; 8-Br-cAMP [PMID 22079614]; 9-cis-retinoic acid [PMID 15982314]; CGP 52608 [PMID 28238834]; Copper [PMID 20971185, 24690739, 25167922]; Cuprizon [PMID 34122009]; Delta(9)-tetrahydrocannabinol [PMID 29691375]; Eicosapentaenoic Acid [PMID 22285823]; LY294002 [PMID 24122885]; N(alpha)-methyl-L-tryptophan [PMID 31054353]; N,N,N',N'-tetrakis(2-pyridylmethyl)ethylenediamine [PMID 12888634]; N-Nitrosopyrrolidine [PMID 32234424]; N-acetyl-L-cysteine [PMID 17395008]; O-methyleugenol [PMID 32234424]; Polystyrenes [PMID 25102311]; Resveratrol [PMID 23557933]; S-(1,2-dichlorovinyl)-L-cysteine [PMID 35811015]; Salinomycin [PMID 19682730]; U0126 [PMID 22285823]; acrolein [PMID 30204913]; aflatoxin B1 [PMID 20106945, 22100608, 27153756].
MMP10 is affected by aldehyde [PMID 25014914]; all-trans-4-oxoretinoic acid [PMID 15982314]; all-trans-retinoic acid [PMID 15982314, 16604517]; azathioprine [PMID 19192274]; benzo[a]pyrene [PMID 32234424]; beta-naphthoflavone [PMID 32151702]; bis(2-chloroethyl) sulfide [PMID 33491125]; bisphenol A [PMID 20170705]; butanal [PMID 26079696]; cadmium atom [PMID 33559965]; cadmium dichloride [PMID 26472689]; cannabidiol [PMID 33244087, 34122009, 36519830]; carbamazepine [PMID 25979313]; chloramphenicol [PMID 20338993]; chloropicrin [PMID 26352163, 28476498]; chrysin [PMID 24122885]; cisplatin [PMID 12066199, 20705681]; clothianidin [PMID 31626844]; clozapine [PMID 17346280]; cobalt dichloride [PMID 23052192]; copper(II) sulfate [PMID 19549813]; curcumin [PMID 15713895]; cyclosporin A [PMID 20106945]; dihydroxyacetone [PMID 30959092]; dimethylarsinous acid [PMID 23876855].
MMP10 is affected by disulfiram [PMID 24690739]; diuron [PMID 24172598]; docosahexaenoic acid [PMID 22285823]; doxorubicin [PMID 29803840]; genistein [PMID 26865667]; haloperidol [PMID 34122009]; hydralazine [PMID 17183730]; isotretinoin [PMID 15982314]; lipopolysaccharide [PMID 29471534, 35811015, 35953652]; malathion [PMID 37047231]; methotrexate [PMID 19192274, 21678067]; methylisothiazolinone [PMID 30806763, 31629900]; mifepristone [PMID 17584828, 19439560]; nickel atom [PMID 24768652, 25583101]; nickel sulfate [PMID 16780908]; organoselenium compound [PMID 25167922]; paclitaxel [PMID 20705681]; paracetamol [PMID 21420995, 29067470]; pentanal [PMID 26079696]; phenobarbital [PMID 19159669]; piroxicam [PMID 19192274]; prednisolone [PMID 19192274]; progesterone [PMID 20226447, 20660070]; propanal [PMID 26079696]; quercetin [PMID 21632981, 23645742].
MMP10 is affected by resorcinol [PMID 30806763]; silicon dioxide [PMID 25351596, 25895662]; silver molecular entity [PMID 32447489]; simvastatin [PMID 17428261]; sodium aurothiomalate [PMID 19192274]; sodium dodecyl sulfate [PMID 30806763, 31734321]; stattic [PMID 22285823]; sulindac sulfide [PMID 16184548]; titanium dioxide [PMID 19695317]; trichostatin A [PMID 24935251]; tungsten molecular entity [PMID 28666766]; valproic acid [PMID 17183730, 28001369, 29154799]; zoledronic acid [PMID 24714768].
MMP10 is in a complex with RORA.